Relations of Homo sapiens PDE11A in Recon X, through Pathway Commons
These relations were computed from reaction records, so a cited paper may support only one of the underlying steps.

PDE11A catalyses a step that follows the step catalysed by ADCY1 [PMID 1427768, 1677768, 2001286, 2114169, 3104109, 6328915 and 60 more]; ADCY10 [PMID 1427768, 1677768, 2001286, 2114169, 3104109, 6328915 and 60 more]; ADCY3 [PMID 1427768, 1677768, 2001286, 2114169, 3104109, 6328915 and 61 more]; ADCY4 [PMID 1427768, 1677768, 2001286, 2114169, 3104109, 6328915 and 60 more]; ADCY5 [PMID 1427768, 1677768, 2001286, 2114169, 3104109, 6328915 and 60 more]; ADCY6 [PMID 1427768, 1677768, 2001286, 2114169, 3104109, 6328915 and 60 more]; ADCY7 [PMID 1427768, 1677768, 2001286, 2114169, 3104109, 6328915 and 60 more]; ADCY9 [PMID 1427768, 1677768, 2001286, 2114169, 3104109, 6328915 and 60 more]; GUCY1A1 [PMID 1352257, 1356371, 7601467, 7761400, 7777544, 7954658 and 31 more]; GUCY1A2 [PMID 1352257, 1356371, 7601467, 7761400, 7777544, 7954658 and 31 more]; GUCY1B1 [PMID 1352257, 1356371, 7601467, 7761400, 7777544, 7954658 and 31 more]; GUCY1B2 [PMID 1352257, 1356371, 7601467, 7761400, 7777544, 7954658 and 31 more]; GUCY2C [PMID 1352257, 7601467, 7761400, 7777544, 7954658, 8786098 and 24 more]; GUCY2D [PMID 1352257, 1356371, 7601467, 7761400, 7777544, 7954658 and 31 more]; GUCY2F [PMID 1352257, 1356371, 7601467, 7761400, 7777544, 7954658 and 31 more]; NPR1 [PMID 1352257, 7601467, 7761400, 7777544, 7954658, 8786098 and 24 more].
PDE11A catalyses a step that precedes the step catalysed by AACS [PMID 8884271, 9210593, 9419816, 10725373, 10872825, 10906126 and 14 more]; ACSL1 [PMID 8884271, 9210593, 9419816, 10725373, 10872825, 10906126 and 14 more]; ACSL3 [PMID 8884271, 9210593, 9419816, 10725373, 10872825, 10906126 and 14 more]; ACSL4 [PMID 8884271, 9210593, 9419816, 10725373, 10872825, 10906126 and 14 more]; AK1 [PMID 8884271, 9210593, 9419816, 10725373, 10872825, 10906126 and 13 more]; AK5 [PMID 8884271, 9210593, 9419816, 9434148, 10725373, 10872825 and 14 more]; AK7 [PMID 8884271, 9210593, 9419816, 10725373, 10872825, 10906126 and 13 more]; AKR1A1 [PMID 8786098, 8884271, 9210593, 9419816, 9624146, 9716380 and 12 more]; AKR1B1 [PMID 8786098, 8884271, 9210593, 9419816, 9624146, 9716380 and 12 more]; ALDH1A3 [PMID 8884271, 9210593, 9419816, 10725373, 10872825, 10906126 and 15 more]; ALDH3A1 [PMID 8884271, 9210593, 9419816, 10725373, 10872825, 10906126 and 15 more]; ALDH3B1 [PMID 8884271, 9210593, 9419816, 10725373, 10872825, 10906126 and 15 more]; ALDH3B2 [PMID 8884271, 9210593, 9419816, 10725373, 10872825, 10906126 and 15 more]; AMPD1 [PMID 1400401, 1429593, 2345176, 8562305, 8884271, 9102399 and 26 more]; AMPD2 [PMID 1400401, 1429593, 2345176, 8562305, 8884271, 9102399 and 26 more]; AMPD3 [PMID 1400401, 1429593, 2345176, 8562305, 8884271, 9102399 and 26 more]; BAAT [PMID 8884271, 9210593, 9419816, 10725373, 10872825, 10906126 and 14 more]; FASN [PMID 8884271, 9210593, 9419816, 9759482, 10725373, 10872825 and 16 more]; GMPR [PMID 218932, 8188226, 8557689, 8786098, 8884271, 9210593 and 16 more]; GMPR2 [PMID 218932, 8188226, 8557689, 8786098, 8884271, 9210593 and 16 more]; GPD2 [PMID 1924964, 2009071, 2884217, 7341659, 8884271, 9210593 and 18 more]; GUK1 [PMID 8663313, 8786098, 8884271, 9210593, 9419816, 9624146 and 11 more]; LEFTY1 [PMID 438652, 6173037, 8884271, 9210593, 9419816, 10725373 and 18 more]; NT5C2 [PMID 8450671, 8786098, 8884271, 9210593, 9419816, 9624146 and 21 more]; OXSM [PMID 8884271, 9210593, 9419816, 9759482, 10725373, 10872825 and 16 more].
PDE11A catalyses a step that precedes the step catalysed by PRPS1 [PMID 8884271, 9210593, 9419816, 10725373, 10872825, 10906126 and 13 more]; PRPS2 [PMID 8884271, 9210593, 9419816, 10725373, 10872825, 10906126 and 13 more]; PYCR1 [PMID 438652, 6173037, 8884271, 9210593, 9419816, 10725373 and 18 more]; PYCR2 [PMID 438652, 6173037, 8884271, 9210593, 9419816, 10725373 and 18 more]; PYCR3 [PMID 438652, 6173037, 8884271, 9210593, 9419816, 10725373 and 18 more]; SLC27A2 [PMID 8884271, 9210593, 9419816, 10725373, 10872825, 10906126 and 13 more].
PDE11A controls consumption of 3',5'-cyclic AMP(1-) [PMID 8562305, 8884271, 9102399, 9210593, 9371714, 9419816 and 22 more]; 3',5'-cyclic GMP(1-) [PMID 8786098, 8884271, 9210593, 9419816, 9624146, 9716380 and 10 more].
PDE11A controls production of adenosine 5'-monophosphate [PMID 8884271, 9210593, 9419816, 10725373, 10872825, 10906126 and 13 more]; guanosine 5'-monophosphate(2-) [PMID 8557689, 8786098, 8884271, 9210593, 9419816, 9624146 and 12 more].